Mitochondrial Control of Innate Immunity and Inflammation
Mitochondrial Control of Innate Immunity and Inflammation. Hyo Sun Jin, et al. Immune Netw. 2017 Apr;17(2):77-88. PMC5407986, Figure 1

. Overview of RLRs signaling pathway. Retinoic acid-inducible gene-I (RIG-I)-like receptors (RLRs) recognize the genomic RNA or RNA replication intermediates of viruses as cytoplasmic RNA sensors. Following viral infection, melanoma differentiation-associated protein 5 (MDA5) recognizes cytoplasmic viral long-scale double-stranded RNA (dsRNA) whereas RIG-I recognizes short viral dsRNA (non-self RNA). Upon recognition of viral dsRNA, MDA5 and RIG-I specifically ubiquitinated by TRIM65 and TRIM25 respectively initiate antiviral innate immune response via specific interaction with mitochondrial antiviral signaling protein (MAVS) by CARD-CARD interaction. MAVS modulates nuclear factor-kB (NF-kB) activity via IKK complex (IKK α/β/γ) activation. MAVS also interacts with TRAFs translocated onto mitochondria upon viral infection and subsequently induces recruitment of TBK1 and IκB kinase-ɛ (IKKɛ) to promote phosphorylation of interferon (IFN) regulatory factor 3 (IRF3) and IRF7. Phosphorylated IRF3 and IRF7 cause their homo-dimerization which is translocated to the nucleus. In the nucleus, homo-dimerized IRF3 and IRF7 bind to specific binding sites in the IFNβ and IFNα promoter respectively to stimulate type I IFN synthesis. Secreted type I IFNs (IFNβ and IFNα) binds to interferon alpha and beta receptor subunit 1 (IFNAR1) and subsequently induces phosphorylation of signal transducer and activator of transcription 1 (STAT1) and STAT2, leading to the induction of nuclear translocation of IRF7/STAT1/STAT2 complex followed by promotion of IFN-stimulated genes (ISGs) transcription. Solid arrows indicate direct signaling. Dashed arrows indicate indirect signaling.

Possible Homo sapiens genes, matched automatically to the figure's text: IFNAR1, CTD, MAVS, IRF7, IRF3, STAT1, STAT2
